# GJC3
Organism: Homo sapiens
Identifier: Q8NFK1
Protein name: Gap junction gamma-3 protein

Regulation collected from pathway and interaction resources:
1. GJC3 (Gap junction gamma-3 protein) acts on GJC3 [Baccin2019, HINT; PMID 12126230, 32923625]
2. E2F4 (Transcription factor E2F4) regulates transcription of GJC3 [HTRIdb; PMID 17531812]

Intercellular roles and location: cell surface, cell surface ligand, extracellular, gap junction, plasma membrane, transmembrane